An enzyme

Reaction:
  a 2'-deoxyribonucleoside 5'-monophosphate + H2O = a 2'-deoxyribonucleoside + phosphate

Reactions in KEGG:
  dTMP + H2O <=> Thymidine + Orthophosphate (R01569)
  dCMP + H2O <=> Deoxycytidine + Orthophosphate (R01664)
  dGMP + H2O <=> Deoxyguanosine + Orthophosphate (R01968)
  dAMP + H2O <=> Deoxyadenosine + Orthophosphate (R02088)
  dUMP + H2O <=> Deoxyuridine + Orthophosphate (R02102)
  2'-Deoxyinosine 5'-phosphate + H2O <=> Deoxyinosine + Orthophosphate (R12958)
  Deoxynucleoside 5'-phosphate + H2O <=> Deoxynucleoside + Orthophosphate (R10776)

Substrates:
  2'-deoxyribonucleoside 5'-monophosphate; H2O

Products:
  2'-deoxyribonucleoside; phosphate

Pathways:
  Purine metabolism (map00230)
  Pyrimidine metabolism (map00240)
  Metabolic pathways (map01100)

This enzyme is 5'-deoxynucleotidase.
EC 3.1.3.89
Class: Hydrolases > Acting on ester bonds > Phosphoric-monoester hydrolases
Systematic name: 2'-deoxyribonucleoside 5'-monophosphate phosphohydrolase
Also called: yfbR (gene name)

Comment:
  The enzyme, characterized from the bacterium Escherichia coli, shows strict specificity towards deoxyribonucleoside 5'-monophosphates and does not dephosphorylate 5'-ribonucleotides or ribonucleoside 3'-monophosphates. A divalent metal cation is required for activity, with cobalt providing the highest activity.

Orthologs:
  5'-nucleotidase (yfdR, K06952): E. coli yfdR
  5'-deoxynucleotidase (yfbR, K08722): E. coli yfbR
  5'-deoxynucleotidase (YGK1, HDDC2, K07023): human HDDC2; budding yeast YBR242W, YGK1; Arabidopsis AT1G26160, AT2G23820
  Demerecviridae 5'-deoxynucleotidase (dmp, K21510)

History:
  EC 3.1.3.89 created 2013

References:
  Proudfoot M et al. General enzymatic screens identify three new nucleotidases in Escherichia coli. Biochemical characterization of SurE, YfbR, and YjjG. J Biol Chem 279:54687-94 (2004) PMID:15489502
  Zimmerman MD et al. Structural insight into the mechanism of substrate specificity and catalytic activity of an HD-domain phosphohydrolase: the 5'-deoxyribonucleotidase YfbR from Escherichia coli. J Mol Biol 378:215-26 (2008) PMID:18353368
